Terpenoid biosynthesis in Annulohypoxylon moriforme (Filamentous fungus) (Hypoxylon moriforme)

Class: Secondary metabolite biosynthesis

Member: Cytochrome P450 monooxygenase mfmA, gene mfmA, UniProt P9WEG0, EC 1.-.-.-
  Cofactors: heme
  Location: Membrane; Single-pass membrane protein
  Function: Cytochrome P450 monooxygenase; part of the gene cluster that mediates the biosynthesis of the phthalide-terpenoid hybrid 11'-O-desmethylfendlerol (PubMed:38404388). Within the pathway, mfma and mfmC act together to convert 3,5-dimethylorsellinic acid (DMOA) into the phthalide 5,7-dihydroxy-4-(hydroxymethyl)-6-methylphthalide (PubMed:38404388). MfmA performs especially an hydroxylation at C-9 (PubMed:38404388). The biosynthesis of 11'-O-desmethylfendlerol begins with the NR-PKS mfmB that forms 3,5-dimethylorsellinic acid (DMOA), which is then transformed into the phthalide 5,7-dihydroxy-4-(hydroxymethyl)-6-methylphthalide by the cytochrome P450 monooxygenase mfmA and the hydrolase mfmC. Subsequently, the methyltransferase mfmE catalyzes 7-O-methylation to yield 5-hydroxy-4-(hydroxymethyl)-7-methoxy-6-methylphthalide, which undergoes C-3 hydroxylation by the cytochrome P450 monooxygenase mfmF. The resultant cyclopolic acid (2,5-dihydroxy-4-(hydroxymethyl)-7-methoxy-6-methylphthalide) is then farnesylated by the DMATS-type prenyltransferase mfmD to afford 5-O-farnesylcyclopolic acid. Finally, the Pyr4-family terpene cyclase mfmH cyclizes the farnesyl moiety of 5-O-farnesylcyclopolic acid into a drimane-like structure, thus completing the biosynthesis of 11'-O-desmethylfendlerol (PubMed:38404388).
  Evidence for the pathway: experimental (PMID:38404388)
Member: Non-reducing polyketide synthase mfmB, gene mfmB, UniProt P9WEG1, EC 2.3.1.-
  3 malonyl-CoA + acetyl-CoA + 2 S-adenosyl-L-methionine => 3,5-dimethylorsellinate + 2 S-adenosyl-L-homocysteine + 3 CO2 + 4 CoA [RHEA:49628] PMID:38404388
  Cofactors: pantetheine 4'-phosphate
  Evidence for the pathway: experimental (PMID:38404388)
Member: Metallo-hydrolase mfmC, gene mfmC, UniProt P9WEG2, EC 3.1.1.-
  Function: Metallo-hydrolase; part of the gene cluster that mediates the biosynthesis of the phthalide-terpenoid hybrid 11'-O-desmethylfendlerol (PubMed:38404388). Within the pathway, mfma and mfmC act together to convert 3,5-dimethylorsellinic acid (DMOA) into the phthalide 5,7-dihydroxy-4-(hydroxymethyl)-6-methylphthalide (PubMed:38404388). The biosynthesis of 11'-O-desmethylfendlerol begins with the NR-PKS mfmB that forms 3,5-dimethylorsellinic acid (DMOA), which is then transformed into the phthalide 5,7-dihydroxy-4-(hydroxymethyl)-6-methylphthalide by the cytochrome P450 monooxygenase mfmA and the hydrolase mfmC. Subsequently, the methyltransferase mfmE catalyzes 7-O-methylation to yield 5-hydroxy-4-(hydroxymethyl)-7-methoxy-6-methylphthalide, which undergoes C-3 hydroxylation by the cytochrome P450 monooxygenase mfmF. The resultant cyclopolic acid (2,5-dihydroxy-4-(hydroxymethyl)-7-methoxy-6-methylphthalide) is then farnesylated by the DMATS-type prenyltransferase mfmD to afford 5-O-farnesylcyclopolic acid. Finally, the Pyr4-family terpene cyclase mfmH cyclizes the farnesyl moiety of 5-O-farnesylcyclopolic acid into a drimane-like structure, thus completing the biosynthesis of 11'-O-desmethylfendlerol (PubMed:38404388).
  Evidence for the pathway: experimental (PMID:38404388)
Member: DMATS-type prenyltransferase mfmD, gene mfmD, UniProt P9WEG3, EC 2.5.1.-
  cyclopolic acid + (2E,6E)-farnesyl diphosphate => 5-O-farnesylcyclopolic acid + diphosphate [RHEA:82675] PMID:38404388
  Function: Prenyltransferase; part of the gene cluster that mediates the biosynthesis of the phthalide-terpenoid hybrid 11'-O-desmethylfendlerol (PubMed:38404388). Within the pathway, mfmD is responsible for farnesylation of the cyclopolic acid intermediate via an O-prenylation reaction (PubMed:38404388). The biosynthesis of 11'-O-desmethylfendlerol begins with the NR-PKS mfmB that forms 3,5-dimethylorsellinic acid (DMOA), which is then transformed into the phthalide 5,7-dihydroxy-4-(hydroxymethyl)-6-methylphthalide by the cytochrome P450 monooxygenase mfmA and the hydrolase mfmC. Subsequently, the methyltransferase mfmE catalyzes 7-O-methylation to yield 5-hydroxy-4-(hydroxymethyl)-7-methoxy-6-methylphthalide, which undergoes C-3 hydroxylation by the cytochrome P450 monooxygenase mfmF. The resultant cyclopolic acid (2,5-dihydroxy-4-(hydroxymethyl)-7-methoxy-6-methylphthalide) is then farnesylated by the DMATS-type prenyltransferase mfmD to afford 5-O-farnesylcyclopolic acid. Finally, the Pyr4-family terpene cyclase mfmH cyclizes the farnesyl moiety of 5-O-farnesylcyclopolic acid into a drimane-like structure, thus completing the biosynthesis of 11'-O-desmethylfendlerol (PubMed:38404388).
  Evidence for the pathway: experimental (PMID:38404388)
Member: O-methyltransferase mfmE, gene mfmE, UniProt P9WEG4, EC 2.1.1.-
  5,7-dihydroxy-4-(hydroxymethyl)-6-methylphthalide + S-adenosyl-L-methionine => 5-hydroxy-4-(hydroxymethyl)-7-methoxy-6-methylphthalide + S-adenosyl-L-homocysteine + H(+) [RHEA:82671] PMID:38404388
  Evidence for the pathway: experimental (PMID:38404388)
Member: Cytochrome P450 monooxygenase mfmF, gene mfmF, UniProt P9WEG5, EC 1.-.-.-
  5-hydroxy-4-(hydroxymethyl)-7-methoxy-6-methylphthalide + reduced [NADPH--hemoprotein reductase] + O2 => cyclopolic acid + oxidized [NADPH--hemoprotein reductase] + H2O + H(+) [RHEA:82667] PMID:38404388
  Cofactors: heme
  Location: Membrane; Multi-pass membrane protein
  Evidence for the pathway: experimental (PMID:38404388)
Member: Pyr4-family terpene cyclase mfmH, gene mfmH, UniProt P0DY23, EC 4.2.3.-
  5-O-farnesylcyclopolic acid + H2O => 11'-O-desmethylfendlerol [RHEA:82679] PMID:38404388
  Location: Membrane; Multi-pass membrane protein
  Evidence for the pathway: experimental (PMID:38404388)
